A KEGG ortholog group

Functional classification:
  KEGG Orthology (KO) > Not Included in Pathway or Brite > Unclassified: signaling and cellular processes > Structural proteins

Name of this ortholog: putative salt-induced outer membrane protein
KEGG ortholog K07283
Symbol: ydiY

Genes in model organisms:
  Escherichia coli K-12 MG1655: ydiY

Cross-references:
  COG: COG3137
